References for The Soybean Glycinin-derived Pore-forming Peptide (SGPP) Family (TC 1.C.121)

Xiang, N., Y. Lyu, X. Zhu, A.K. Bhunia, and G. Narsimhan. (2016). Methodology for identification of pore forming antimicrobial peptides from soy protein subunits β-conglycinin and glycinin. Peptides 85: 27-40. [Epub: Ahead of Print]